RHEA:24256: kanamycin kinase

Enzyme classification: EC 2.7.1.95, kanamycin kinase
Equation: kanamycin A + ATP = kanamycin 3'-phosphate + ADP + H(+)
Left side:
- kanamycin A [kanamycin A(4+)]: CHEBI:58214; formula C18H40N4O11, charge 4; SMILES [NH3+]C[C@H]1O[C@H](O[C@H]2[C@H](O)[C@@H](O[C@H]3O[C@H](CO)[C@@H](O)[C@H]([NH3+])[C@H]3O)[C@H]([NH3+])C[C@@H]2[NH3+])[C@H](O)[C@@H](O)[C@@H]1O
- ATP [ATP(4−)]: CHEBI:30616; formula C10H12N5O13P3, charge -4; SMILES Nc1ncnc2c1ncn2[C@@H]1O[C@H](COP(=O)([O-])OP(=O)([O-])OP(=O)([O-])[O-])[C@@H](O)[C@H]1O
Right side:
- kanamycin 3'-phosphate [kanamycin A 3'-phosphate(2+)]: CHEBI:57909; formula C18H39N4O14P, charge 2; SMILES [NH3+]C[C@H]1O[C@H](O[C@H]2[C@H](O)[C@@H](O[C@H]3O[C@H](CO)[C@@H](O)[C@H]([NH3+])[C@H]3O)[C@H]([NH3+])C[C@@H]2[NH3+])[C@H](O)[C@@H](OP(=O)([O-])[O-])[C@@H]1O
- ADP [ADP(3−)]: CHEBI:456216; formula C10H12N5O10P2, charge -3; SMILES Nc1ncnc2c1ncn2[C@@H]1O[C@H](COP(=O)([O-])OP(=O)([O-])[O-])[C@@H](O)[C@H]1O
- H(+) [hydron]: CHEBI:15378; formula H, charge 1; SMILES [H+]
Reaction SMILES (left to right): [NH3+]C[C@H]1O[C@H](O[C@H]2[C@H](O)[C@@H](O[C@H]3O[C@H](CO)[C@@H](O)[C@H]([NH3+])[C@H]3O)[C@H]([NH3+])C[C@@H]2[NH3+])[C@H](O)[C@@H](O)[C@@H]1O.NC1=NC=NC2=C1N=CN2[C@@H]1O[C@H](COP(=O)([O-])OP(=O)([O-])OP(=O)([O-])[O-])[C@@H](O)[C@H]1O>>[NH3+]C[C@H]1O[C@H](O[C@H]2[C@H](O)[C@@H](O[C@H]3O[C@H](CO)[C@@H](O)[C@H]([NH3+])[C@H]3O)[C@H]([NH3+])C[C@@H]2[NH3+])[C@H](O)[C@@H](OP(=O)([O-])[O-])[C@@H]1O.NC1=NC=NC2=C1N=CN2[C@@H]1O[C@H](COP(=O)([O-])OP(=O)([O-])[O-])[C@@H](O)[C@H]1O.[H+]
Status: approved, chemically balanced.
Gene Ontology function: GO:0008910 kanamycin kinase activity
Cross-references: MetaCyc KANAMYCIN-KINASE-RXN; KEGG R01888

Enzymes curated in Swiss-Prot (12 proteins, 11 organisms):
- Acinetobacter baumannii: aphA-6, Aminoglycoside 3'-phosphotransferase (P09885)
- Campylobacter jejuni: aphA-7, Aminoglycoside 3'-phosphotransferase (P14508)
- Enterococcus faecalis (Streptococcus faecalis): aphA, Aminoglycoside 3'-phosphotransferase (P0A3Y5)
- Escherichia coli: aphA1, Aminoglycoside 3'-phosphotransferase (P00551); aphA, Aminoglycoside 3'-phosphotransferase (P14509)
- Klebsiella pneumoniae: neo, Aminoglycoside 3'-phosphotransferase (P00552)
- Lactococcus lactis subsp. lactis (strain IL1403) (Streptococcus lactis): ymdC, Probable aminoglycoside 3'-phosphotransferase (Q02149)
- Niallia circulans (Bacillus circulans): aphA4, Aminoglycoside 3'-phosphotransferase (P00553)
- Salmonella typhimurium: Aminoglycoside 3'-phosphotransferase (Q03447)
- Staphylococcus aureus: aphA, Aminoglycoside 3'-phosphotransferase (P0A3Y6)
- Streptomyces fradiae (Streptomyces roseoflavus): aph, Aminoglycoside 3'-phosphotransferase (P00555)
- Streptomyces ribosidificus: rph, Aminoglycoside 3'-phosphotransferase (P13250)

Literature: PMID:12628253, PMID:8679630
